# ATP:(R)-mevalonate 3-phosphotransferase
KEGG reaction R10779

Equation
(R)-Mevalonate + ATP <=> (R)-Mevalonate 3-phosphate + ADP

Compounds
* ATP (C00002, C10H16N5O13P3)
* ADP (C00008, C10H15N5O10P2)
* (R)-Mevalonate (C00418, C6H12O4)
* (R)-Mevalonate 3-phosphate (C20847, C6H13O7P)

Substrate-product pairs
* ATP / ADP (RC00002)
* (R)-Mevalonate / (R)-Mevalonate 3-phosphate (RC01439)

Pathways
* Terpenoid backbone biosynthesis (map00900)
* Metabolic pathways (map01100)
* Biosynthesis of secondary metabolites (map01110)

Modules
* C5 isoprenoid biosynthesis, mevalonate pathway, archaea (M00849)

Enzymes
* mevalonate 3-kinase (EC 2.7.1.185)

Orthologs
* mevalonate-3-kinase (K18689)

Cross-references
* RHEA: 42887
